schizandrin A
Mus musculus, Comparative Toxicogenomics Database, MeSH C034734

Schizandrin A results in decreased activity of protein:
- Cyp1a2, Cyp3a11 (PMID 25753323)

Schizandrin A results in increased activity of protein:
- Nr1i2 (PMID 16267138)
